MNXR102752: PI4P3K 18 0 18 0

Reaction: Pail4p hs 18 0 18 0 + ATP = Pail34p hs 18 0 18 0 + ADP
Not balanced or not checked.
Compounds:
- Pail4p hs 18 0 18 0 (MNXM147570; biggM:pail4p_hs_18_0_18_0)
- ATP (MNXM3; chebi:30616), C10H12N5O13P3, charge -4, SMILES NC1=NC=NC2=C1N=CN2[C@@H]1O[C@H](COP(=O)([O-])OP(=O)([O-])OP(=O)([O-])[O-])[C@@H](O)[C@H]1O
- Pail34p hs 18 0 18 0 (MNXM148398; biggM:pail34p_hs_18_0_18_0)
- ADP (MNXM40333; chebi:456216), C10H12N5O10P2, charge -3, SMILES NC1=NC=NC2=C1N=CN2[C@@H]1O[C@H](COP(=O)([O-])OP(=O)([O-])[O-])[C@@H](O)[C@H]1O

The same reaction in each source database:
- BiGG PI4P3K_18_0_18_0 (PI4P3K 18 0 18 0): ADP C10H12N5O10P2 + H+ + Pail34p hs 18 0 18 0[c] = ATP C10H12N5O13P3 + Pail4p hs 18 0 18 0[c]
